COL18A1-AS1 (Homo sapiens): relations recorded in Comparative Toxicogenomics Database

COL18A1-AS1 is affected by 17beta-estradiol [PMID 31614463]; valproic acid [PMID 29154799].